Possible Homo sapiens genes, matched automatically to the figure's text: MAPK3, MAPK1, PRKG1

Caption: Signaling mechanisms whereby NO mobilizes intracellular zinc and prevents the mitochondrial oxidant damage.
Paper: NO Mobilizes Intracellular Zn2+ via cGMP/PKG Signaling Pathway and Prevents Mitochondrial Oxidant Damage in Cardiomyocytes. Youngho Jang, et al. Cardiovasc Res. ;75(2):426-433. PMC1986796, F8
Pathway figure: Signaling mechanisms whereby NO mobilizes intracellular zinc and prevents the mitochondrial oxidant damage
